MNXR101108: Carnitine O-palmitoyltransferase

Reaction: (9Z,12Z,15Z)-octadecatrienoyl-CoA (MNXM1104785) + (R)-carnitine (MNXM1105737) = Alpha-Linolenyl carnitine (MNXM1372416) + CoA (MNXM727276)
Mass and charge balanced.
Compounds:
- (9Z,12Z,15Z)-octadecatrienoyl-CoA (MNXM1104785; chebi:74034), C39H60N7O17P3S, charge -4, SMILES CC/C=C\C/C=C\C/C=C\CCCCCCCC(=O)SCCNC(=O)CCNC(=O)[C@H](O)C(C)(C)COP(=O)([O-])OP(=O)([O-])OC[C@H]1O[C@@H](N2C=NC3=C2N=CN=C3N)[C@H](O)[C@@H]1OP(=O)([O-])[O-]
- (R)-carnitine (MNXM1105737; chebi:16347), C7H15NO3, charge 0, SMILES C[N+](C)(C)C[C@H](O)CC(=O)[O-]
- Alpha-Linolenyl carnitine (MNXM1372416; chebi:185041), C25H43NO4, charge 0, SMILES CC/C=C\C/C=C\C/C=C\CCCCCCCC(=O)O[C@@H](CCC(=O)[O-])[N+](C)(C)C
- CoA (MNXM727276; chebi:57287), C21H32N7O16P3S, charge -4, SMILES CC(C)(COP(=O)([O-])OP(=O)([O-])OC[C@H]1O[C@@H](N2C=NC3=C2N=CN=C3N)[C@H](O)[C@@H]1OP(=O)([O-])[O-])[C@@H](O)C(=O)NCCC(=O)NCCS

The same reaction in each source database:
- BiGG LNLNCACPT1 (Carnitine O-palmitoyltransferase): Coenzyme A + Alpha-linolenyl carnitine = L-Carnitine + Alpha-Linolenoyl-CoA
- BiGG LNLNCACPT2 (Carnitine transferase): L-Carnitine + Alpha-Linolenoyl-CoA = Coenzyme A + Alpha-linolenyl carnitine
